Biosynthesis of capsular polysaccharide in Klebsiella pneumoniae

Organism: Klebsiella pneumoniae (NCBI taxon 573)
Biosynthetic class: saccharide
Locus: AB289648.1
Annotation: completeness unknown, quality questionable.

Compounds
- capsular polysaccharide: C36H60O32, 1004.3068 Da; SMILES C(C1C(C(C(C(O1)OC2C(C(OC(C2OC3C(C(C(C(O3)C(=O)O)OC4C(C(C(C(O4)CO)O)O)O)O)O)OC5C(OC(C(C5O)O)OCC6C(C(C(C(O6)O)O)O)O)CO)CO)O)O)O)O)O; database ids pubchem:3083199

Genes, in cluster order
- galF (BAF47024.1): UDP-glucose pyrophosphorylase. predicted role: biosynthetic, additional; domains NTP_transf_3
- acidPPc (BAF47025.1): acid phosphatase homologue
- wzi (BAF47026.1): surface assembly of capsule
- wza (BAF47027.1): multimeric putative translocation channel. predicted role: transport; domains Poly_export
- wzb (BAF47028.1): protein tyrosine phosphatase
- wzc (BAF47029.1): putative transmembrane protein. predicted role: biosynthetic, additional
- wbaP (BAF47030.1): UDP-Gal::undecaprenolphosphate Gal-1-P transferase. predicted role: biosynthetic, additional; domains Bac_transf
- wzy_K20 (BAF47031.1): serotype K20 polymerase. predicted role: biosynthetic, additional; domains Wzy_C
- BAF47032.1: putative acetyltransferase
- wcaN (BAF47033.1): glycosyltransferase. predicted role: biosynthetic, additional; domains Glycos_transf_2
- wcaO (BAF47034.1): glycosyltransferase. predicted role: biosynthetic, additional; domains Glycos_transf_1
- BAF47035.1: putative glycosyl hydrolase
- wbaZ (BAF47036.1): glycosyltransferase. predicted role: biosynthetic, additional; domains Glycos_transf_1
- wzx (BAF47037.1): flippase. predicted role: biosynthetic, additional; domains Polysacc_synt
- gnd (BAF47038.1): 6-phosphogluconate dehydrogenase. predicted role: biosynthetic, additional

References: PMID 17599305